Pathway figure: Inositol Phosphates and Retroviral Assembly: A Cellular Perspective
Paper: Inositol Phosphates and Retroviral Assembly: A Cellular Perspective. Clifton L. Ricaña, et al. Viruses. 2021 Dec;13(12):2516. PMC8703376, F2
Text mining of the figure suggests these Homo sapiens genes: ITPKA, IPMK, IPPK, MINPP1, ITPK1
Text mining of the figure suggests these Mus musculus genes: Itpka, Ipmk, Ippk, Minpp1, Itpk1

Caption: Partial inositol biosynthesis pathway of primary relevance to IP6 production. (A) Starting with the hydrolysis of the inositol head group from the plasma membrane-enriched phospholipid PI(4,5)P2, IP6 synthesis proceeds with the addition of phosphates to the IP3 molecule. The primary path leading to IP6 is highlighted in yellow. Enzymes are colored corresponding to the phosphate addition. Enzymes in black text represent de-phosphorylation steps. (B) The most commonly described IP pathway in cells and the dominant location of action. Labeling around and in the depicted cell corresponds to the organelle. After leaving the nuclear space, IP6 is utilized by HIV-1 Gag for immature virus assembly and subsequent budding. Alternatively, IP6 can be dephosphorylated by MINPP1 in the ER. IP names are simplified here to show only the positions which are phosphorylated.
